MNXR164604: reaction in the MetaNetX namespace

Reaction: 2 a reduced ferredoxin [iron-sulfur] cluster (MNXM169) + 2 H(+) (MNXM1) + 32-hydroxylanosterol (MNXM6860) + O2 (MNXM735438) = 2 an oxidized ferredoxin [iron-sulfur] cluster (MNXM178) + 32-oxolanosterol (MNXM6859) + 2 H2O (WATER)
Mass and charge balanced.

The same reaction in each source database:
- MetaCyc RXN-20128: 30-hydroxylanosterol + 2 a reduced ferredoxin [iron-sulfur] cluster + dioxygen + 2 H+ => 30-oxolanosterol + 2 an oxidized ferredoxin [iron-sulfur] cluster + 2 H2O
